wnt4 (ZFIN:ZDB-GENE-980526-352)
Organism: Danio rerio
Type: Gene Ontology causal activity model

Annotated activities:
- wnt4 acts causally upstream of or within cell migration involved in gastrulation [mutant phenotype: PMID 15630025]
- wnt4 acts causally upstream of or within heart development [genetic interaction: PMID 15630025]
- wnt4 acts causally upstream of or within sensory epithelium regeneration [expression pattern: PMID 21911394]
- wnt4 acts causally upstream of or within habenula development [mutant phenotype: PMID 18060805]
- wnt4 acts causally upstream of or within positive regulation of DNA-templated transcription [physical interaction: PMID 20161747]
- wnt4 acts causally upstream of or within regulation of axon extension involved in axon guidance [genetic interaction: PMID 23749482]
- wnt4 acts causally upstream of or within embryonic viscerocranium morphogenesis [genetic interaction: PMID 23375584]